EC 3.5.4.18: ATP deaminase

Class: Hydrolases (EC 3.-.-.-) > Acting on carbon-nitrogen bonds, other than peptide bonds (EC 3.5.-.-) > In cyclic amidines (EC 3.5.4.-)
Reaction catalysed:
- ATP + H2O + H(+) = ITP + NH4(+)
Rhea reactions: ATP + H2O + H(+) = ITP + NH4(+) (RHEA:13037)
